Organism: Homo sapiens
Source: UniProt tissue, tissue

Members (4):
APH1A, APH1B, BCL11A, PSENEN

Category: Spleen thymus